EHD3: pathway-derived functional interactions
Reactome functional interaction network. Organism: Homo sapiens.

- EHD3 is functionally linked, without direction, to [same complex, shared input] RBSN.